Enhancing an Oxidative “Trojan Horse” Action of Vitamin C with Arsenic Trioxide for Effective Suppression of KRAS-Mutant Cancers: A Promising Path at the Bedside
Enhancing an Oxidative “Trojan Horse” Action of Vitamin C with Arsenic Trioxide for Effective Suppression of KRAS-Mutant Cancers: A Promising Path at the Bedside. Agata N. Burska, et al. Cells. 2022 Nov;11(21):3454. PMC9657932, F2

The RAF-MEK-ERK and PI3K-AKT-mTOR signalings are key RAS effector pathways. The RAS signaling, which is involved among other things in cell proliferation, apoptosis, migration, fate specification, and differentiation, is the prototypical kinase signaling pathway that starts with the binding of the growth factor such as EGF to its parent receptor, which is a receptor tyrosine kinase located in the cellular membrane. EGFR dimerizes, activates, and recruits SOS, a GEF factor, to its phosphorylated C-terminus through GRB2 and SHC. GEF catalyzes the GDP/GTP exchange, which in turn activates RAS. The activated GTP-bound RAS dimer associates with RAF, promoting its dimerization and subsequent activation. The phosphorylated RAF activates MEK1/2 followed by ERK1/2 activation. One of the targets of ERK1/2 is the transcription factor ELK1, which is phosphorylated as well. Activated ELK1 recruits its cofactor, a dimer of SRF, leading to the upregulation of target genes that direct cellular proliferation. The second pathway that is activated involves PI3K, which phosphorylates PIP2 to PIP3. This reaction may be reversed by PTEN. PIP3 subsequently interacts with PDK1, which phosphorylates AKT, a serine-threonine kinase and then finally the mTORC1 complex is assembled, which regulates cell growth. Alternatively, PIP3 influences the assembly of the mTOR2, which phosphorylates AKT. Abbreviations: EGFR, epidermal growth factor receptor; SOS, son of sevenless; GEF, guanine nucleotide exchange factor; SHC, SH2-adaptor protein; GRB2, growth factor receptor-bound protein 2; MEK1/2, mitogen-activated protein kinase kinase 1 and 2; SRF, serum response factor; PI3K, phosphatidylinositol 3-kinase; PIP2, phosphatidylinositol-4,5-bisphosphate; PIP3, phosphatidylinositol-3,4,5-trisphosphate; PTEN, phosphatase and tensin homologue; PDK1, phosphoinositide-dependent kinase-1; mTOR, mammalian target of rapamycin; MAPK, mitogen-activated protein kinase.

Possible Homo sapiens genes, matched automatically to the figure's text: EGFR, SRF, GRB2, ELK1, PTEN
